Organism: Sinorhizobium fredii (strain NBRC 101917 / NGR234)

Sub-pathway: pyridoxal 5'-phosphate from pyridoxamine 5'-phosphate
Step 1 of 1: Pyridoxine/pyridoxamine 5'-phosphate oxidase, gene pdxH (NGR_c05140), UniProt C3MHI2, EC 1.4.3.5
  pyridoxamine 5'-phosphate + O2 + H2O = pyridoxal 5'-phosphate + H2O2 + NH4(+) [RHEA:15817]
  pyridoxine 5'-phosphate + O2 = pyridoxal 5'-phosphate + H2O2 [RHEA:15149]
  Cofactors: FMN
  Function: Catalyzes the oxidation of either pyridoxine 5'-phosphate (PNP) or pyridoxamine 5'-phosphate (PMP) into pyridoxal 5'-phosphate (PLP).
  Evidence for the pathway: by sequence model

Sub-pathway: pyridoxal 5'-phosphate from pyridoxine 5'-phosphate
Step 1 of 1: Pyridoxine/pyridoxamine 5'-phosphate oxidase, gene pdxH (NGR_c05140), UniProt C3MHI2, EC 1.4.3.5
  pyridoxamine 5'-phosphate + O2 + H2O = pyridoxal 5'-phosphate + H2O2 + NH4(+) [RHEA:15817]
  pyridoxine 5'-phosphate + O2 = pyridoxal 5'-phosphate + H2O2 [RHEA:15149]
  Cofactors: FMN
  Evidence for the pathway: by sequence model

Pathway: pyridoxal 5'-phosphate salvage (cofactor metabolism) in Sinorhizobium fredii (strain NBRC 101917 / NGR234).
